3-oxo-cerotoyl-ACPs (cpd22074) in ModelSEED biochemistry

formula C40H74N3O10PR2S, charge 0; SMILES *[NH2+][C@@H](COP(=O)([O-])OCC(C)(C)[C@@H](O)C(=O)NCCC(=O)NCCSC(=O)CC(=O)CCCCCCCCCCCCCCCCCCCCCCC)C(*)=O

Synonyms: a 3-oxo-cerotoyl-[acp]; a 3-oxocerotoyl [acyl-carrier-protein]; a 3-oxocerotoyl-[acp]; a 3-oxohexacosanoyl-[acp]

MetaCyc 3-oxo-cerotoyl-ACPs

Formed in:
- H+ + Malonyl-CoA + Lignoceroyl-ACPs <=> CoA + CO2 + 3-oxo-cerotoyl-ACPs (rxn20830, EC 2.3.1.-)
Consumed in:
- NADPH + H+ + 3-oxo-cerotoyl-ACPs <=> NADP + R-3-hydroxycerotoyl-ACPs (rxn20831, EC 2.3.1.-)